Pharmacomechanical coupling of smooth muscle relaxation via the Gs–adenylyl cyclase (AC) pathway
Pharmacological insights into Arthrospira platensis (Oscillatoriaceae): Ethnopharmacology, mechanisms, and therapeutic potential in smooth muscle disorders. Anderson Fellyp Avelino Diniz, et al. Front Pharmacol. 2025;16(NA). PMC12611896, F7

Pharmacomechanical coupling of smooth muscle relaxation via the Gs–adenylyl cyclase (AC) pathway. (1) Agonists ― such as prostacyclin (PGI2) binding to IP receptors (on vascular, uterine, airway or GI smooth muscle) or norepinephrine (NE) binding to β2 receptors (on airway, uterine, GI or vascular smooth muscles) ― bind to their respective receptors, inducing a conformational change that activates the Gs protein and promotes GDP–GTP exchange, dissociating the α-GTP subunit from the βγ dimer. (2) The α-GTP subunit activates adenylyl cyclase (AC), (3–4) which converts ATP to cyclic AMP (cAMP). (5) cAMP activates protein kinase A (PKA), which phosphorylates several target proteins: (6) Voltage-dependent potassium (Kv) channels, increasing K+ efflux and membrane hyperpolarization; (7) Voltage-dependent calcium channels (CaV), reducing Ca2+ influx; (8) Plasma membrane Ca2+-ATPase (PMCA; 9) Na+/Ca2+ exchanger (NCX), lowering cytosolic [Ca2+]; (10) MLCK, reducing its activity; and (11) Sarcoplasmic/endoplasmic reticulum Ca2+-ATPase (SERCA), enhancing calcium reuptake and (12) promoting smooth muscle relaxation
